Text mining of the figure suggests these Homo sapiens genes: IFNR, TYK2, STAT2, IRF9, OAS2, STAT1, PSMB8, NOS2, IFIT3, IFITM1, IRF1, IFIT1, TAP2, MX1, MX2

Caption: Interferon signalling cascade. Genes differentially expressed between pregnant and cyclic dairy cows in the study reported are shaded red (up-regulated in pregnant) and green (down-regulated in pregnant). The bovine embryo produces IFNτ which binds to type-1 interferon receptors, leading to the activation of the JAK-STAT (Janus kinase-signal transducer and activator of transcription) pathway and the synthesis of a range of interferon stimulated gene products.
Paper: Modulation of the maternal immune system by the pre-implantation embryo. Caroline G Walker, et al. BMC Genomics. 2010;11:474-474. PMC3091670, Figure 2
Pathway figure: Interferon signalling cascade
